GnRH-stimulated signaling pathways that regulate Fshb gene expression
GnRH—A Key Regulator of FSH. George A Stamatiades, et al. Endocrinology. 2019 Jan;160(1):57-67. PMC6304106, F1

GnRH-stimulated signaling pathways that regulate Fshb gene expression. When GnRH binds to its receptor (GnRHR), the receptor is activated and interacts either with Gαq/11 or Gαs to initiate intracellular signaling pathways that subsequently stimulate Fshb gene expression. The activation of Gαq/11 activates phospholipase C (PLC)β, which, in turn, results in generation of IP3 and DAG. IP3 mobilizes Ca2+ from endoplasmic reticulum stores. Further increase of intracellular Ca2+ is mediated by calcium influx through L-type voltage gated calcium channels (VGCC). The rise in calcium concentration stimulates several calcium-dependent cascades, including the calmodulin/calcineurin/NFAT pathway and the calmodulin/CaMK II pathway, resulting in increased Fshb gene expression. DAG formation leads to activation of PKC, which in turn activates the mitogen-activated protein kinase family (ERK1/2, JNK, p38) to further stimulate Fshb gene transcription. The activation of Gαs activates adenylyl cyclase (AC) and consequently activates the cAMP/PKA signaling pathway, which in turn leads to CREB phosphorylation and enhanced Fshb transcription. CaMK II, calcium/calmodulin-dependent kinase II; CREB, cAMP response element binding protein; MEK, MAPK kinase; NFAT, nuclear factor of activated T cells.

Automatic matches of the figure's words to Homo sapiens gene names (unchecked): MAPK14, PRKCI, PRKCG, NFATC4, NFAT5, NFATC1, NFATC2, PRKCH, ADCY6, ADCY7, ADCY8, NFATC3, MAPK13, MAPK12, PRKACA, MAPK11, MAP2K7, ADCY1, ADCY2, ADCY3, ADCY5, CAMK2G, CAMK1, CAMK2B, CREB3, CREB1, ATF2, CREM, PRKCQ, CAMK1G, CAMK4, CAMK2A, CAMK2D, PLCB4, PLCD1, PLCG1, PLCG2, PLCD4, PLCD3, PLCZ1, MAPK9, MAPK10, MAP2K1, MAP2K2, MAP2K4, PRKAR2B, PRKAR2A, PRKCA, PRKD3, PRKCB, ADCY9, ADCY4, ADCY10, PPP3CA, PRKACB, PRKACG, PRKAR1A, PRKAR1B, PLCB2, PLCB3, CREB3L1, CREB5, MAPK3, PRKCD, PRKCE, GNRHR, MAPK8, PPP3R2, PRKCZ, PLCE1, PLCB1, PPP3R1, CAMK1D, CREB3L2, CREB3L3, MAPK1, FSHB, PPP3CC, CREB3L4, PPP3CB, ATF1
